Organism: Bacillus subtilis 168
Source: SubtiWiki

Genes in order:
1. xis (BSU_04830): excisionase
2. ydzL (BSU_04839): unknown
3. ydcO
4. ydcP (BSU_04850): helicase processivity factor
5. ydcQ (BSU_04860): coupling protein, part of the type IV secretion system for DNA transfer
6. nicK (BSU_04870): DNA relaxase, similar to transposon protein
7. S172 (new_535832_536095): intergenic region
8. ydcS (BSU_04880)
9. ydcT (BSU_04890)
10. yddA (BSU_04900)
11. conB (BSU_04910): part of the ICEBs1 conjugation machinery
12. conC (BSU_04920): part of the ICEBs1 conjugation machinery
13. conD (BSU_04930): part of the ICEBs1 conjugation machinery
14. conE (BSU_04940): ATPase, part of the type IV secretion system for DNA transfer
15. yddF (BSU_04950): unknown
16. conG (BSU_04960): part of the ICEBs1 conjugation machinery
17. cwlT (BSU_04970): cell wall hydrolase
18. yddI (BSU_04980): unknown
19. yddJ (BSU_04990): ICEBs1 exclusion factor

Repressed by: immR

Operon: xis->yddJ operon
